MNXR123927: protein-N(pi)-phosphohistidine--galactitol phosphotransferase

Reaction: galactitol (MNXM1233) [side 1] + an [HPr protein]-Npi-phospho-L-histidine (MNXM162243) [side 2] = an [HPr]-L-histidine (MNXM162244) [side 2] + galactitol 1-phosphate (MNXM731248) [side 2]
Mass and charge balanced. Transport between compartments.
Compounds:
- galactitol (MNXM1233; chebi:16813), C6H14O6, charge 0, SMILES OC[C@@H](O)[C@H](O)[C@H](O)[C@@H](O)CO
- an [HPr protein]-Npi-phospho-L-histidine (MNXM162243; metacycM:Hpr-pi-phospho-L-histidines), C6H6N3O4P*2, charge -2, SMILES [*]N[C@@H](CC1=CN=CN1P(=O)([O-])[O-])C([*])=O
- an [HPr]-L-histidine (MNXM162244; metacycM:Hpr-Histidine), C6H7N3O*2, charge 0, SMILES [*]N[C@@H](CC1=CNC=N1)C([*])=O
- galactitol 1-phosphate (MNXM731248; chebi:60083), C6H13O9P, charge -2, SMILES O=P([O-])([O-])OC[C@H](O)[C@@H](O)[C@@H](O)[C@H](O)CO
EC numbers: 2.7.1.200 (protein-N(pi)-phosphohistidine--galactitol phosphotransferase)

The same reaction in each source database:
- MetaCyc TRANS-RXN-161: an [HPr protein]-Npi-phospho-L-histidine [inside] + galactitol [outside] => galactitol 1-phosphate [inside] + an [HPr]-L-histidine [inside]
